Convergence of mTORC1 and GSK3B in LPS-stimulated cells
Convergence of the Mammalian Target of Rapamycin Complex 1- and Glycogen Synthase Kinase 3-β–Signaling Pathways Regulates the Innate Inflammatory Response. Huizhi Wang, et al. J Immunol. ;186(9):5217-5226. PMC3137265, F6

Convergence of mTORC1 and GSK3-β in LPS-stimulated cells. LPS stimulation induces PI3K/Akt activity, which, in turn, mediates activation of the mTORC1 pathway. Activation of mTORC1 results in the phosphorylation and activation of p85S6K. Activated p85S6K binds with and phosphorylates GSK3-β, resulting in the suppression of GSK3-β activity. Suppressed GSK3-β activity enhances the nuclear binding levels of CREB that promote IL-10 and decrease IL-12 production. The phosphorylation of STAT3 in LPS-stimulated cells depends upon IL-10.
